Pathway figure: Effect of miR-21 on the PTEN/AKT Signaling Pathway
Paper: The Multifaceted Role of miR-21 in Pancreatic Cancers. Clare Chen, et al. Cells. 2024 Jun;13(11). PMC11172074, F1
Text mining of the figure suggests these Homo sapiens genes: EGFR, GRB2, SRC, PTEN, PDK1

Caption: The Effect of miR-21 on the PTEN/AKT Signaling Pathway. By inhibiting PTEN, miR-21 indirectly promotes the AKT pathway to increase cell growth, angiogenesis, and cellular migration. (Figure created using Biorender.com accessed on 22 May 2024)
